Organism: Buchnera aphidicola subsp. Schizaphis graminum (strain Sg)

Member: D-alanine--D-alanine ligase, gene ddl (BUsg_208), UniProt O51927, EC 6.3.2.4
  2 D-alanine + ATP = D-alanyl-D-alanine + ADP + phosphate + H(+) [RHEA:11224]
  Cofactors: Mg(2+), Mn(2+)
  Location: Cytoplasm
  Function: Cell wall formation.
  Evidence for the pathway: by sequence model
Member: Peptidoglycan D,D-transpeptidase FtsI, gene ftsI (BUsg_216), UniProt O85297, EC 3.4.16.4
  Preferential cleavage: (Ac)2-L-Lys-D-Ala-|-D-Ala. Also transpeptidation of peptidyl-alanyl moieties that are N-acyl substituents of D-alanine.
  Location: Cell inner membrane; Single-pass membrane protein
  Evidence for the pathway: by sequence model
Member: Probable peptidoglycan glycosyltransferase FtsW, gene ftsW (BUsg_211), UniProt Q8K9T3, EC 2.4.99.28
  [GlcNAc-(1->4)-Mur2Ac(oyl-L-Ala-gamma-D-Glu-L-Lys-D-Ala-D-Ala)](n)-di-trans,octa-cis-undecaprenyl diphosphate + beta-D-GlcNAc-(1->4)-Mur2Ac(oyl-L-Ala-gamma-D-Glu-L-Lys-D-Ala-D-Ala)-di-trans,octa-cis-undecaprenyl diphosphate = [GlcNAc-(1->4)-Mur2Ac(oyl-L-Ala-gamma-D-Glu-L-Lys-D-Ala-D-Ala)](n+1)-di-trans,octa-cis-undecaprenyl diphosphate + di-trans,octa-cis-undecaprenyl diphosphate + H(+) [RHEA:23708]
  Location: Cell inner membrane; Multi-pass membrane protein
  Function: Peptidoglycan polymerase that is essential for cell division.
  Evidence for the pathway: by sequence model
Member: UDP-N-acetylglucosamine 1-carboxyvinyltransferase, gene murA (BUsg_373), UniProt Q8K9G4, EC 2.5.1.7
  phosphoenolpyruvate + UDP-N-acetyl-alpha-D-glucosamine = UDP-N-acetyl-3-O-(1-carboxyvinyl)-alpha-D-glucosamine + phosphate [RHEA:18681]
  Location: Cytoplasm
  Evidence for the pathway: by sequence model
Member: UDP-N-acetylenolpyruvoylglucosamine reductase, gene murB (BUsg_042), UniProt Q8KA63, EC 1.3.1.98
  UDP-N-acetyl-alpha-D-muramate + NADP(+) = UDP-N-acetyl-3-O-(1-carboxyvinyl)-alpha-D-glucosamine + NADPH + H(+) [RHEA:12248]
  Cofactors: FAD
  Location: Cytoplasm
  Function: Cell wall formation.
  Evidence for the pathway: by sequence model
Member: UDP-N-acetylmuramate--L-alanine ligase, gene murC (BUsg_209), UniProt O51926, EC 6.3.2.8
  UDP-N-acetyl-alpha-D-muramate + L-alanine + ATP = UDP-N-acetyl-alpha-D-muramoyl-L-alanine + ADP + phosphate + H(+) [RHEA:23372]
  Location: Cytoplasm
  Function: Cell wall formation.
  Evidence for the pathway: by sequence model
Member: UDP-N-acetylmuramoylalanine--D-glutamate ligase, gene murD (BUsg_212), UniProt Q8K9T2, EC 6.3.2.9
  UDP-N-acetyl-alpha-D-muramoyl-L-alanine + D-glutamate + ATP = UDP-N-acetyl-alpha-D-muramoyl-L-alanyl-D-glutamate + ADP + phosphate + H(+) [RHEA:16429]
  Location: Cytoplasm
Member: UDP-N-acetylmuramoyl-L-alanyl-D-glutamate--2,6-diaminopimelate ligase, gene murE (BUsg_215), UniProt O85298, EC 6.3.2.13
  UDP-N-acetyl-alpha-D-muramoyl-L-alanyl-D-glutamate + meso-2,6-diaminopimelate + ATP = UDP-N-acetyl-alpha-D-muramoyl-L-alanyl-gamma-D-glutamyl-meso-2,6-diaminopimelate + ADP + phosphate + H(+) [RHEA:23676]
  Cofactors: Mg(2+)
  Location: Cytoplasm
  Evidence for the pathway: by sequence model
Member: UDP-N-acetylglucosamine--N-acetylmuramyl-(pentapeptide) pyrophosphoryl-undecaprenol N-acetylglucosamine transferase, gene murG (BUsg_210), UniProt Q8K9T4, EC 2.4.1.227
  di-trans,octa-cis-undecaprenyl diphospho-N-acetyl-alpha-D-muramoyl-L-alanyl-D-glutamyl-meso-2,6-diaminopimeloyl-D-alanyl-D-alanine + UDP-N-acetyl-alpha-D-glucosamine = di-trans,octa-cis-undecaprenyl diphospho-[N-acetyl-alpha-D-glucosaminyl-(1->4)]-N-acetyl-alpha-D-muramoyl-L-alanyl-D-glutamyl-meso-2,6-diaminopimeloyl-D-alanyl-D-alanine + UDP + H(+) [RHEA:31227]
  Location: Cell inner membrane; Peripheral membrane protein; Cytoplasmic side
  Evidence for the pathway: by sequence model
Member: Glutamate racemase, gene murI (BUsg_536), UniProt Q8K924, EC 5.1.1.3
  L-glutamate = D-glutamate [RHEA:12813]
  Evidence for the pathway: by sequence model
Member: Probable lipid II flippase MurJ, gene murJ (BUsg_321), UniProt Q8K9L3
  Location: Cell inner membrane; Multi-pass membrane protein
  Function: Involved in peptidoglycan biosynthesis. Transports lipid-linked peptidoglycan precursors from the inner to the outer leaflet of the cytoplasmic membrane.
  Evidence for the pathway: by sequence model

Pathway: peptidoglycan biosynthesis (cell wall biogenesis) in Buchnera aphidicola subsp. Schizaphis graminum (strain Sg).
